MNXR154761: Transport of AsnAsnArg, Extracellular

Reaction: PMF [side 1] + Asparaginyl-Asparaginyl-Arginine [side 1] = PMF [side 2] + Asparaginyl-Asparaginyl-Arginine [side 2]
Mass and charge balanced. Transport between compartments.
Compounds:
- PMF (MNXM01; mnx:PMF), H, charge 1, SMILES [H+]
- Asparaginyl-Asparaginyl-Arginine (MNXM744638; biggM:asnasnarg), C14H27N8O6, charge 1, SMILES NC(=[NH2+])NCCC[C@@H](NC(=O)[C@H](CC(N)=O)NC(=O)[C@H](N)CC(N)=O)C(=O)O

The same reaction in each source database:
- BiGG ASNASNARGt (Transport of AsnAsnArg, Extracellular): H+ [cytosol] + Asparaginyl-Asparaginyl-Arginine [cytosol] = H+ [extracellular] + Asparaginyl-Asparaginyl-Arginine [extracellular]
- VMH ASNASNARGt: h [extracellular] + Asparaginyl-Asparaginyl-Arginine [extracellular] => h [cytosol] + Asparaginyl-Asparaginyl-Arginine [cytosol]
